MRPL49 (Homo sapiens): relations recorded in Comparative Toxicogenomics Database
Pathway Commons computed the links between genes from records about chemicals. Many just mean that two genes share a chemical or a treatment in the cited papers.

MRPL49 has its expression controlled by FGF2 [PMID 37664457].
MRPL49 is affected by 17beta-estradiol [PMID 21453500]; 4,4'-sulfonyldiphenol [PMID 34186270]; Bisphenol B [PMID 34186270]; CGP 52608 [PMID 28238834]; Delta(9)-tetrahydrocannabinol [PMID 29691375]; N(alpha)-methyl-L-tryptophan [PMID 31054353]; N-nitrosodimethylamine [PMID 17547211]; Resveratrol [PMID 23557933]; Selenium [PMID 19244175]; Vitamin E [PMID 19244175]; aflatoxin B1 [PMID 19770486, 22100608]; aristolochic acid A [PMID 33212167]; atrazine [PMID 22378314]; benzo[a]pyrene [PMID 20106945, 21632981, 22228805]; bisphenol A [PMID 34186270]; bisphenol F [PMID 34186270]; cadmium atom [PMID 35301059]; cisplatin [PMID 19561079, 27392435]; copper(II) sulfate [PMID 19549813]; cyclosporin A [PMID 25562108]; ethyl methanesulfonate [PMID 23649840]; genistein [PMID 16705744]; ivermectin [PMID 32959892]; leflunomide [PMID 28988120, 29427785]; lipopolysaccharide [PMID 31059760].
MRPL49 is affected by methyl methanesulfonate [PMID 23649840, 26011545]; phenol [PMID 17547211]; progesterone [PMID 21453500]; quercetin [PMID 21632981]; ribonucleotide; sodium arsenite [PMID 29361514, 34032870]; valproic acid [PMID 25979313, 29154799].
MRPL49 is in a complex with RORA.